Pathway figure: Roles of microRNA-Long Non-coding RNA-mRNA Networks in the Regulation of Leaf and Flower Development in Liriodendron chinense
Paper: The Roles of microRNA-Long Non-coding RNA-mRNA Networks in the Regulation of Leaf and Flower Development in Liriodendron chinense. Zhonghua Tu, et al. Front Plant Sci. 2022;13:816875. PMC8829146, F7

Caption: miRNAs-DEGs regulatory network of phenylpropanoid biosynthesis pathway. The size of dot represents the number of DEGs: the larger the dot, the more DEGs. The wider the edge, the more DEGs are targeted by miRNAs.
